Serine/threonine-protein kinase PKH3 (PKH3, UniProt Q03306)

Organism: Saccharomyces cerevisiae S288C
EC: 2.7.11.1

Regulation:
Serine/threonine-protein kinase PKH3 activates (+) Phosphorylated protein kinase C-like 1

Function:
Protein kinase with similarity to mammalian PDK1 and yeast Pkh1p/Phk2p; yeast Pkh1p and Pkh2p are two redundant upstream activators of Pkc1p; identified as a multicopy suppressor of a pkh1 pkh2 double mutant. - Yeast Genome